Phorate degradation pathway (EAWAG Biocatalysis/Biodegradation Database)

Phorate is a powerful pesticide effective against insects, mites, and nematodes. It is a systemic insecticide that acts by inhibiting cholinesterases, enzymes involved in transmitting nerve impulses. It is not recommended for use by the homeowners because it is extremely toxic and persistent. Because of its persistence in soil it is most useful in controlling soil-dwelling nematodes (microscopic roundworms that suck plant roots and transmit disease to them).
Chemically, it is an organophosphate, O,O-diethyl-S-(ethylthio)methylphosphorodithioate. Like all organophosphates, it is related to the nerve gases and is among the most toxic of all pesticides to vertebrates, including humans (Rani et al., 2009). It is among the most widely used pesticides even though it is highly toxic. According to the EXTOXNET Phorate Pesticide Information Profile, single-time exposure at high doses can interfere with cholinesterase activity leading to numbness, headache, dizziness, nausea, a difficulty breathing, and slow heartbeat and if the dose is too high, potentially death. Long-term, low-dose exposure primarily targets the nervous system, with little evidence supporting any teratogenic, carcinogenic, or mutagenic effects.
Degradation of phorate occurs in two branches. The left branch is a two-step oxidation of the ethylthio sulfur (Laveglia and Dahm, 1977). In the right branch, Ralstonia eutropha strain AAJ1 degrades a high percentage of phorate to phosphate and sulfate anions, with the less toxic diethyl dithiophosphate as one intermediate (Rani et al., 2009). The reaction intermediates diethylthiophosphate, ethylthiophosphate and coproduct ethanol are postulated, though diethylthiophospate is observed in parathion degradation. The initial reaction in the right branch, resulting in the formation of diethyl dithiophosphate, is not well characterised.

Reactions in order from the starting compound:
1. phorate monooxygenase (EC 1.14.13.-): Phorate + O2 + NAD(P)H + H+ => Phorate sulfoxide + H2O + NAD(P)+; rule bt0162: disubstituted Sulfide to disubstituted Sulfoxide; reference: Rani R, Lal R, Kanade GS, Juwarkar A. Lett Appl Microbiol (2009) 49(1): 112-6.
2. no enzyme named: Phorate => Diethyl dithiophosphate; rule bt0259: disubstituted Sulfide to Aldehyde + Sulfide; reference: Rani R, Lal R, Kanade GS, Juwarkar A. Lett Appl Microbiol (2009) 49(1): 112-6.
3. phorate sulfoxide monooxygenase (EC 1.14.13.-): Phorate sulfoxide + O2 + NAD(P)H + H+ => Phorate sulfone + H2O + NAD(P)+; rule bt0193: di-[C,O]-substituted Sulfoxide to di-[C,O]-substituted Sulfone; reference: Rani R, Lal R, Kanade GS, Juwarkar A. Lett Appl Microbiol (2009) 49(1): 112-6.
4. diethyl dithiophosphate oxidoreductase (EC 1.14.-.-): Diethyl dithiophosphate + [O] => Diethylthiophosphoric acid + [S]; rule bt0103: Thiophosphate diester to Phosphate diester; reference: Rani R, Lal R, Kanade GS, Juwarkar A. Lett Appl Microbiol (2009) 49(1): 112-6.
5. diethylthiophosphoric acid oxidoreductase (EC 1.14.-.-): Diethylthiophosphoric acid + [O] => Diethylphosphoric acid + [S]; rule bt0103: Thiophosphate diester to Phosphate diester; reference: Munnecke DM, Hsieh DP. Appl Environ Microbiol (1976) 31(1): 63-9.
6. diethylthiophosphate phosphodiesterase (EC 3.1.4.-): Diethylthiophosphoric acid + H2O => Ethanol + Ethylthiophosphate + H+; rule bt0361: aliphatic Phosphoester to Alcohol; reference: Rani R, Lal R, Kanade GS, Juwarkar A. Lett Appl Microbiol (2009) 49(1): 112-6.
7. ethylthiophosphate oxidoreductase (EC 1.14.-.-): Ethylthiophosphate + [O] => Ethylphosphate + [S]; rule bt0103: Thiophosphate diester to Phosphate diester; reference: Rani R, Lal R, Kanade GS, Juwarkar A. Lett Appl Microbiol (2009) 49(1): 112-6.
8. ethylphosphate phosphomonoesterase (EC 3.1.3.-): Ethylphosphate + H2O => Ethanol + Phosphate + H+; rule bt0361: aliphatic Phosphoester to Alcohol; reference: Rani R, Lal R, Kanade GS, Juwarkar A. Lett Appl Microbiol (2009) 49(1): 112-6.

Text map:
                      Phorate                            Phorate
              Ralstonia eutropha sp.             Ralstonia eutropha sp.
                        AAJ1                               AAJ1
                         |                                  |
                         | phorate                          | A
                         | monooxygenase                    |
                         |                                  |
                         v                                  v
                 Phorate sulfoxide               Diethyl dithiophosphate
                         |                                  |
                         | phorate sulfoxide                | diethyl dithiophosphate
                         | monooxygenase                    | oxidoreductase
                         |                                  |
                         v                                  v
                  Phorate sulfone       +------- [Diethylthiophosphate]   <------ from the Parathion Pathway
                                        |                   |
                                        | diethyl-          |
                                        | thiophosphate     | diethylthiophosphate
                                        | oxidoreductase    | phosphodiesterase
                                        v                   |
                        +-----> Diethylphosphate            +-----------------------------+
                        |                                   |                             |
                        |                                   |                             |
                    from the                                v                             |
                Parathion Pathway                  Ethylthiophosphate                     |
                                                            |                             |
                                                            | ethylthiophosphate          |
                                                            | oxidoreductase              |
                                                            |                             |
                                                            v                             |
                                                    [Ethylphosphate]                      |
                                                            |                             |
                                                            | ethylphosphate              |
                                                            | phosphomonoesterase         |
                                                            |                             v
                                                            +-----------------------> [Ethanol]
                                                            |                             |
                                                            |                             |
                                                            v                             v
                                                        Phosphate                    Intermediary
                                                                                      Metabolism
                                                                                        (KEGG)